Pathway figure: Schematic overview of the LPS TLR4 signaling pathway
Paper: Functional Consequences of Toll-like Receptor 4 Polymorphisms. Bart Ferwerda, et al. Mol Med. 2008 May-Jun;14(5-6):346-352. PMC2215765, F1
Text mining of the figure suggests these Homo sapiens genes: LBP, CD14, MYD88, IRF3, TNF, IL1B

Caption: Schematic overview of the LPS TLR4 signaling pathway. Recognition of LPS is established by the interplay between lipopolysaccharide-binding proteins (LBPs) and CD14 that transfer the LPS to the MD-2/TLR4 complex. Dimerization of TLR4 then initiates downstream intracellular signaling transduction through Toll-interleukin-1 receptor (TIR) domains and several adaptor molecules. Eventually, the intracellular signaling results in the activation of specific pro-inflammatory cytokine profiles by the MYD88-dependent or TRIF-dependent pathway.
